Caption: Proposed mechanisms for the neuroprotective effects of Coff/Caff plus Mel in N2a/APP cells.Notes: The combination of Coff/Caff plus Mel promotes the phosphorylation of PI3K and Erk1/2 and suppresses the phosphorylation of GSK3β, Akt, and Tau in N2a/APP cells. Moreover, the combinations repress Wnt and ROS signaling, with reduction in the expression level of Wnt3α and Nrf2 and intracellular ROS level. At last, the combinations decreased the extracellular level of Aβ oligomers, which are neurotoxic.Abbreviations: APP, amyloid precursor protein; Caff, caffeine; Coff, coffee; Mel, melatonin; N2a, Neuro-2a; ROS, reactive oxygen species; GSK3β, glycogen synthase kinase-3β; Aβ, amyloid-β.
Paper: Coffee and caffeine potentiate the antiamyloidogenic activity of melatonin via inhibition of Aβ oligomerization and modulation of the Tau-mediated pathway in N2a/APP cells. Li-Fang Zhang, et al. Drug Des Devel Ther. 2015;9:241-272. PMC4284031, F17
Pathway figure: Coffee and caffeine potentiate the antiamyloidogenic activity of melatonin via inhibition of AB oligomerization and modulation of the Tau-mediated pathway in N2a/APP cells
